iAM_Pk459: Aminosugar metabolism
Organism: Plasmodium knowlesi strain H
2 reactions and 2 genes.
The model file names no subsystems; reactions are grouped by the subsystem or pathway that their identifiers have in BiGG, VMH, KEGG or MetaCyc, so a group may be only a fragment of its pathway.

1. Hexokinase (D-glucosamine:ATP) (HEX10), EC 2.7.1.1, 2.7.1.8
   ATP + D-Glucosamine -> ADP + D-Glucosamine 6-phosphate + H+  (cytosol)
   Genes: PKNH_1126200
   Rhea 10950, 10949; KEGG R01961; MetaNetX MNXR100613

2. CHTNASE
   Chtn c + 2 H2O -> 3 N-Acetyl-D-glucosamine  (cytosol)
   Genes: PKNH_0100800
   MetaNetX MNXR96717